A biochemical reaction

## Equation
Phosphatidylcholine + H2O <=> 2-Acyl-sn-glycero-3-phosphocholine + Fatty acid

## Compounds
* H2O (C00001, H2O)
* Phosphatidylcholine (C00157, C10H18NO8PR2)
* Fatty acid (C00162, CHO2R)
* 2-Acyl-sn-glycero-3-phosphocholine (C04233, C9H20NO7PR)

## Substrate-product pairs
* Phosphatidylcholine / Fatty acid (RC00020)
* Phosphatidylcholine / 2-Acyl-sn-glycero-3-phosphocholine (RC00041)

## Pathways
* Glycerophospholipid metabolism (map00564)

Name of this reaction: phosphatidylcholine 1-acylhydrolase
KEGG reaction R01316

## Enzymes
* phospholipase A1 (EC 3.1.1.32)

## Orthologs
* phospholipase A1/A2 (pldA, K01058): E. coli pldA
* cGAMP-activated phospholipase (capV, K06900)
* HRAS-like suppressor 3 (PLA2G16, K16817): human PLAAT3, PLAAT2
* phospholipase A1 (DAD1, K16818): Arabidopsis DAD1
* phospholipase A1 (LCAT3, K22389): Arabidopsis LCAT3, AT4G19860
